Curated chemical-gene interactions, Comparative Toxicogenomics Database (part 7 of 7)
Organism: Homo sapiens

- [[[the compound results in increased negative regulation of response to drug] which results in decreased susceptibility to the compound] which affects the susceptibility to Estradiol] which results in increased expression of GPER1 mRNA, in MCF-7 Cells (PMID 34821461)
- [[[the compound results in increased negative regulation of response to drug] which results in decreased susceptibility to the compound] which affects the susceptibility to Estradiol] which results in increased expression of GPER1 protein, in MCF-7 Cells (PMID 34821461)
- [[[the compound results in increased negative regulation of response to drug] which results in decreased susceptibility to the compound] which affects the susceptibility to Estradiol] which results in increased expression of MMP2 mRNA, in MCF-7 Cells (PMID 34821461)
- [[[the compound results in increased negative regulation of response to drug] which results in decreased susceptibility to the compound] which affects the susceptibility to Estradiol] which results in increased expression of MMP9 mRNA, in MCF-7 Cells (PMID 34821461)
- [[[the compound results in increased negative regulation of response to drug] which results in decreased susceptibility to the compound] which affects the susceptibility to Estradiol] which results in increased phosphorylation of MAPK1 protein, in MCF-7 Cells (PMID 34821461)
- [[[the compound results in increased negative regulation of response to drug] which results in decreased susceptibility to the compound] which affects the susceptibility to Estradiol] which results in increased phosphorylation of MAPK3 protein, in MCF-7 Cells (PMID 34821461)
- [[[the compound results in increased negative regulation of response to drug] which results in decreased susceptibility to the compound] which affects the susceptibility to Estradiol] which results in increased positive regulation of cell migration, in MCF-7 Cells (PMID 34821461)
- [[[the compound results in increased negative regulation of response to drug] which results in decreased susceptibility to the compound] which affects the susceptibility to Estradiol] which results in increased positive regulation of cell population proliferation, in MCF-7 Cells (PMID 34821461)
- [[[the compound results in increased negative regulation of response to drug] which results in decreased susceptibility to the compound] which affects the susceptibility to Estradiol] which results in increased positive regulation of G1/S transition of mitotic cell cycle, in MCF-7 Cells (PMID 34821461)
- [[the compound results in increased negative regulation of response to drug] which results in decreased susceptibility to the compound] which affects the susceptibility to G36 compound, in MCF-7 Cells (PMID 34821461)
- [[[the compound results in increased negative regulation of response to drug] which results in decreased susceptibility to the compound] which affects the susceptibility to G36 compound] inhibits the reaction [[[the compound results in increased negative regulation of response to drug] which results in decreased susceptibility to the compound] which affects the susceptibility to Estradiol], in MCF-7 Cells (PMID 34821461)
- [[[the compound results in increased negative regulation of response to drug] which results in decreased susceptibility to the compound] which affects the susceptibility to G36 compound] inhibits the reaction [[[[the compound results in increased negative regulation of response to drug] which results in decreased susceptibility to the compound] which affects the susceptibility to Estradiol] which results in decreased expression of BAX mRNA], in MCF-7 Cells (PMID 34821461)
- [[[the compound results in increased negative regulation of response to drug] which results in decreased susceptibility to the compound] which affects the susceptibility to G36 compound] inhibits the reaction [[[[the compound results in increased negative regulation of response to drug] which results in decreased susceptibility to the compound] which affects the susceptibility to Estradiol] which results in decreased expression of CDH1 mRNA], in MCF-7 Cells (PMID 34821461)
- [[[the compound results in increased negative regulation of response to drug] which results in decreased susceptibility to the compound] which affects the susceptibility to G36 compound] inhibits the reaction [[[[the compound results in increased negative regulation of response to drug] which results in decreased susceptibility to the compound] which affects the susceptibility to Estradiol] which results in decreased expression of CDKN1A mRNA], in MCF-7 Cells (PMID 34821461)
- [[[the compound results in increased negative regulation of response to drug] which results in decreased susceptibility to the compound] which affects the susceptibility to G36 compound] inhibits the reaction [[[[the compound results in increased negative regulation of response to drug] which results in decreased susceptibility to the compound] which affects the susceptibility to Estradiol] which results in decreased expression of TP53 mRNA], in MCF-7 Cells (PMID 34821461)
- [[[the compound results in increased negative regulation of response to drug] which results in decreased susceptibility to the compound] which affects the susceptibility to G36 compound] inhibits the reaction [[[[the compound results in increased negative regulation of response to drug] which results in decreased susceptibility to the compound] which affects the susceptibility to Estradiol] which results in increased expression of BCL2 mRNA], in MCF-7 Cells (PMID 34821461)
- [[[the compound results in increased negative regulation of response to drug] which results in decreased susceptibility to the compound] which affects the susceptibility to G36 compound] inhibits the reaction [[[[the compound results in increased negative regulation of response to drug] which results in decreased susceptibility to the compound] which affects the susceptibility to Estradiol] which results in increased expression of CCND1 mRNA], in MCF-7 Cells (PMID 34821461)
- [[[the compound results in increased negative regulation of response to drug] which results in decreased susceptibility to the compound] which affects the susceptibility to G36 compound] inhibits the reaction [[[[the compound results in increased negative regulation of response to drug] which results in decreased susceptibility to the compound] which affects the susceptibility to Estradiol] which results in increased expression of CCNE1 mRNA], in MCF-7 Cells (PMID 34821461)
- [[[the compound results in increased negative regulation of response to drug] which results in decreased susceptibility to the compound] which affects the susceptibility to G36 compound] inhibits the reaction [[[[the compound results in increased negative regulation of response to drug] which results in decreased susceptibility to the compound] which affects the susceptibility to Estradiol] which results in increased expression of CDH2 mRNA], in MCF-7 Cells (PMID 34821461)
- [[[the compound results in increased negative regulation of response to drug] which results in decreased susceptibility to the compound] which affects the susceptibility to G36 compound] inhibits the reaction [[[[the compound results in increased negative regulation of response to drug] which results in decreased susceptibility to the compound] which affects the susceptibility to Estradiol] which results in increased expression of ESR1 mRNA alternative form], in MCF-7 Cells (PMID 34821461)
- [[[the compound results in increased negative regulation of response to drug] which results in decreased susceptibility to the compound] which affects the susceptibility to G36 compound] inhibits the reaction [[[[the compound results in increased negative regulation of response to drug] which results in decreased susceptibility to the compound] which affects the susceptibility to Estradiol] which results in increased expression of ESR1 protein alternative form], in MCF-7 Cells (PMID 34821461)
- [[[the compound results in increased negative regulation of response to drug] which results in decreased susceptibility to the compound] which affects the susceptibility to G36 compound] inhibits the reaction [[[[the compound results in increased negative regulation of response to drug] which results in decreased susceptibility to the compound] which affects the susceptibility to Estradiol] which results in increased expression of GPER1 mRNA], in MCF-7 Cells (PMID 34821461)
- [[[the compound results in increased negative regulation of response to drug] which results in decreased susceptibility to the compound] which affects the susceptibility to G36 compound] inhibits the reaction [[[[the compound results in increased negative regulation of response to drug] which results in decreased susceptibility to the compound] which affects the susceptibility to Estradiol] which results in increased expression of GPER1 protein], in MCF-7 Cells (PMID 34821461)
- [[[the compound results in increased negative regulation of response to drug] which results in decreased susceptibility to the compound] which affects the susceptibility to G36 compound] inhibits the reaction [[[[the compound results in increased negative regulation of response to drug] which results in decreased susceptibility to the compound] which affects the susceptibility to Estradiol] which results in increased expression of MMP2 mRNA], in MCF-7 Cells (PMID 34821461)
- [[[the compound results in increased negative regulation of response to drug] which results in decreased susceptibility to the compound] which affects the susceptibility to G36 compound] inhibits the reaction [[[[the compound results in increased negative regulation of response to drug] which results in decreased susceptibility to the compound] which affects the susceptibility to Estradiol] which results in increased expression of MMP9 mRNA], in MCF-7 Cells (PMID 34821461)
- [[[the compound results in increased negative regulation of response to drug] which results in decreased susceptibility to the compound] which affects the susceptibility to G36 compound] inhibits the reaction [[[[the compound results in increased negative regulation of response to drug] which results in decreased susceptibility to the compound] which affects the susceptibility to Estradiol] which results in increased phosphorylation of MAPK1 protein], in MCF-7 Cells (PMID 34821461)
- [[[the compound results in increased negative regulation of response to drug] which results in decreased susceptibility to the compound] which affects the susceptibility to G36 compound] inhibits the reaction [[[[the compound results in increased negative regulation of response to drug] which results in decreased susceptibility to the compound] which affects the susceptibility to Estradiol] which results in increased phosphorylation of MAPK3 protein], in MCF-7 Cells (PMID 34821461)
- [[[the compound results in increased negative regulation of response to drug] which results in decreased susceptibility to the compound] which affects the susceptibility to G36 compound] inhibits the reaction [[[[the compound results in increased negative regulation of response to drug] which results in decreased susceptibility to the compound] which affects the susceptibility to Estradiol] which results in increased positive regulation of cell migration], in MCF-7 Cells (PMID 34821461)
- [[[the compound results in increased negative regulation of response to drug] which results in decreased susceptibility to the compound] which affects the susceptibility to G36 compound] inhibits the reaction [[[[the compound results in increased negative regulation of response to drug] which results in decreased susceptibility to the compound] which affects the susceptibility to Estradiol] which results in increased positive regulation of cell population proliferation], in MCF-7 Cells (PMID 34821461)
- [[[the compound results in increased negative regulation of response to drug] which results in decreased susceptibility to the compound] which affects the susceptibility to G36 compound] inhibits the reaction [[[[the compound results in increased negative regulation of response to drug] which results in decreased susceptibility to the compound] which affects the susceptibility to Estradiol] which results in increased positive regulation of G1/S transition of mitotic cell cycle], in MCF-7 Cells (PMID 34821461)
- [[[the compound results in increased negative regulation of response to drug] which results in decreased susceptibility to the compound] which affects the susceptibility to G36 compound] inhibits the reaction [[[[the compound results in increased negative regulation of response to drug] which results in decreased susceptibility to the compound] which affects the susceptibility to the compound] which results in increased positive regulation of cell population proliferation], in MCF-7 Cells (PMID 34821461)
- [[[the compound results in increased negative regulation of response to drug] which results in decreased susceptibility to the compound] which affects the susceptibility to G36 compound] which results in decreased expression of GPER1 mRNA, in MCF-7 Cells (PMID 34821461)
- [[[the compound results in increased negative regulation of response to drug] which results in decreased susceptibility to the compound] which affects the susceptibility to G36 compound] which results in decreased expression of MMP2 mRNA, in MCF-7 Cells (PMID 34821461)
- [[[the compound results in increased negative regulation of response to drug] which results in decreased susceptibility to the compound] which affects the susceptibility to G36 compound] which results in increased expression of TP53 mRNA, in MCF-7 Cells (PMID 34821461)
- [[[the compound results in increased negative regulation of response to drug] which results in decreased susceptibility to the compound] which affects the susceptibility to the compound] which results in increased positive regulation of cell population proliferation, in MCF-7 Cells (PMID 34821461)
- [[the compound results in increased negative regulation of response to drug] which results in decreased susceptibility to the compound] which results in decreased expression of ESR1 mRNA, in MCF-7 Cells (PMID 34821461)
- [[the compound results in increased negative regulation of response to drug] which results in decreased susceptibility to the compound] which results in decreased expression of ESR1 protein, in MCF-7 Cells (PMID 34821461)
- [[the compound results in increased negative regulation of response to drug] which results in decreased susceptibility to the compound] which results in decreased expression of ESR2 mRNA, in MCF-7 Cells (PMID 34821461)
- [[the compound results in increased negative regulation of response to drug] which results in decreased susceptibility to the compound] which results in decreased expression of ESR2 protein, in MCF-7 Cells (PMID 34821461)
- [[the compound results in increased negative regulation of response to drug] which results in decreased susceptibility to the compound] which results in increased expression of BCL2 mRNA, in MCF-7 Cells (PMID 34821461)
- [[the compound results in increased negative regulation of response to drug] which results in decreased susceptibility to the compound] which results in increased expression of CCNE1 mRNA, in MCF-7 Cells (PMID 34821461)
- [[the compound results in increased negative regulation of response to drug] which results in decreased susceptibility to the compound] which results in increased expression of CDK2 mRNA, in MCF-7 Cells (PMID 34821461)
- [[the compound results in increased negative regulation of response to drug] which results in decreased susceptibility to the compound] which results in increased expression of ESR1 mRNA alternative form, in MCF-7 Cells (PMID 34821461)
- [[the compound results in increased negative regulation of response to drug] which results in decreased susceptibility to the compound] which results in increased expression of ESR1 protein alternative form, in MCF-7 Cells (PMID 34821461)
- [[the compound results in increased negative regulation of response to drug] which results in decreased susceptibility to the compound] which results in increased expression of GPER1 mRNA, in MCF-7 Cells (PMID 34821461)
- [[the compound results in increased negative regulation of response to drug] which results in decreased susceptibility to the compound] which results in increased expression of GPER1 protein, in MCF-7 Cells (PMID 34821461)
- PLA2G15 protein inhibits the reaction [the compound results in increased phospholipid biosynthetic process], in Pancreas, Cell Line, Tumor (PMID 28552552)
- the compound inhibits the reaction [Estradiol results in increased positive regulation of alkaline phosphatase activity], in Endometrium, Cell Line, Tumor (PMID 27159630)
- the compound inhibits the reaction [Glucose inhibits the reaction [[KCNMA1 protein binds to KCNMB1 protein] which results in increased positive regulation of apoptotic DNA fragmentation]], in HEK293 Cells (PMID 21413024)
- the compound inhibits the reaction [Glucose inhibits the reaction [[KCNMA1 protein binds to KCNMB1 protein] which results in increased positive regulation of apoptotic process]], in HEK293 Cells (PMID 21413024)
- the compound promotes the reaction [[KCNMA1 protein binds to KCNMB1 protein] which results in increased positive regulation of apoptotic process], in HEK293 Cells (PMID 21413024)
- the compound results in increased positive regulation of apoptotic process, in MCF-7 Cells (PMID 34821461)
- the compound affects positive regulation of cell death, in Hep G2 Cells (PMID 23397584)
- the compound inhibits the reaction [bisphenol A results in increased positive regulation of cell population proliferation], in Embryo, Mammalian, Placenta, Chorionic Villi, Cell Line, Transformed (PMID 34270681)
- the compound inhibits the reaction [bisphenol S results in increased positive regulation of cell population proliferation], in Embryo, Mammalian, Placenta, Chorionic Villi, Cell Line, Transformed (PMID 34270681)
- the compound inhibits the reaction [Chlorpyrifos results in increased positive regulation of cell population proliferation], in MCF-7 Cells (PMID 32171938)
- the compound inhibits the reaction [Chlorpyrifos results in increased positive regulation of cell population proliferation], in Mammary Glands, Human, Cell Line, Tumor (PMID 32171938)
- the compound inhibits the reaction [O,O-diethyl O-3,5,6-trichloro-2-pyridyl phosphate results in increased positive regulation of cell population proliferation], in MCF-7 Cells (PMID 32171938)
- the compound inhibits the reaction [O,O-diethyl O-3,5,6-trichloro-2-pyridyl phosphate results in increased positive regulation of cell population proliferation], in Mammary Glands, Human, Cell Line, Tumor (PMID 32171938)
- the compound results in decreased positive regulation of cell population proliferation, in Nasopharynx, Cell Line, Tumor (PMID 22108225)
- the compound results in decreased positive regulation of cell population proliferation, in Nasopharynx, Epithelium, Cell Line, Transformed (PMID 22108225)
- the compound results in decreased positive regulation of cell population proliferation, in Lung, Cell Line, Tumor (PMID 9224209)
- the compound results in decreased positive regulation of cell population proliferation, in Lung, Tumor Cells, Cultured (PMID 9224209)
- the compound inhibits the reaction [Mannitol deficiency results in increased positive regulation of cell volume], in Nasopharynx, Cell Line, Tumor (PMID 22108225)
- the compound inhibits the reaction [Mannitol deficiency results in increased positive regulation of cell volume], in Nasopharynx, Epithelium, Cell Line, Transformed (PMID 22108225)
- the compound results in increased positive regulation of cell volume, in Nasopharynx, Cell Line, Tumor (PMID 21792908, 22108225)
- the compound results in increased positive regulation of cell volume, in Nasopharynx, Epithelium, Cell Line, Transformed (PMID 22108225)
- the compound inhibits the reaction [bisphenol A analog results in increased positive regulation of centrosome duplication], in Prostate, Cell Line, Tumor (PMID 27998958)
- the compound inhibits the reaction [bisphenol A results in increased positive regulation of centrosome duplication], in Prostate, Cell Line, Tumor (PMID 27998958)
- the compound inhibits the reaction [bisphenol S results in increased positive regulation of centrosome duplication], in Prostate, Cell Line, Tumor (PMID 27998958)
- the compound results in increased positive regulation of ERK1 and ERK2 cascade, in Macrophages, Cell Line (PMID 27358406)
- [the compound results in increased positive regulation of ERK1 and ERK2 cascade] which results in increased phosphorylation of PPARG protein, in Macrophages, Cell Line (PMID 27358406)
- the compound inhibits the reaction [Glucose inhibits the reaction [[KCNMA1 protein binds to KCNMB1 protein] which results in increased positive regulation of large conductance calcium-activated potassium channel activity]], in HEK293 Cells (PMID 21413024)
- the compound inhibits the reaction [Rosiglitazone results in increased positive regulation of protein import into nucleus], in Macrophages, Cell Line (PMID 27358406)
- the compound inhibits the reaction [[Rosiglitazone results in increased positive regulation of protein import into nucleus] which affects the localization of PPARG protein], in Macrophages, Cell Line (PMID 27358406)
- GPER1 protein affects the reaction [[the compound affects protein import into nucleus] which results in increased export of FOXO3 protein], in MCF-7 Cells (PMID 26470790)
- the compound affects protein import into nucleus, in MCF-7 Cells (PMID 26470790)
- [the compound affects protein import into nucleus] which results in increased export of FOXO3 protein, in MCF-7 Cells (PMID 26470790)
- [the compound co-treated with naringenin] results in increased reactive oxygen species biosynthetic process, in MCF-7 Cells (PMID 30153467)
- the compound results in increased reactive oxygen species biosynthetic process, in Hepatocytes, Cell Line, Tumor (PMID 27089845)
- the compound results in increased reactive oxygen species biosynthetic process, in MCF-7 Cells (PMID 30153467)
- the compound affects reactive oxygen species metabolic process, in MCF-7 Cells (PMID 32530119)
- the compound affects reactive oxygen species metabolic process, in Endometrium, Cell Line, Tumor (PMID 34463000)
- [the compound affects reactive oxygen species metabolic process] which results in decreased abundance of Reactive Oxygen Species, in Endometrium, Cell Line, Tumor (PMID 34463000)
- [the compound affects reactive oxygen species metabolic process] which results in increased abundance of Reactive Oxygen Species, in MCF-7 Cells (PMID 32530119)
- the compound inhibits the reaction [[Quercetin affects reactive oxygen species metabolic process] which affects the abundance of Reactive Oxygen Species], in MCF-7 Cells (PMID 32530119)
- the compound results in increased reactive oxygen species metabolic process, in MCF-7 Cells (PMID 38779996)
- [the compound results in increased reactive oxygen species metabolic process] which results in increased abundance of Reactive Oxygen Species, in MCF-7 Cells (PMID 38779996)
- AKT1 protein inhibits the reaction [the compound analog results in decreased regulation of mitochondrial membrane potential], in Mammary Glands, Human, Epithelial Cells, Cell Line (PMID 14990993)
- AKT1 protein inhibits the reaction [the compound results in decreased regulation of mitochondrial membrane potential], in Mammary Glands, Human, Epithelial Cells, Cell Line (PMID 14990993)
- the compound affects regulation of mitochondrial membrane potential, in Hepatocytes, Cell Line, Tumor (PMID 27089845)
- the compound affects regulation of mitochondrial membrane potential, in MCF-7 Cells, Mitochondria (PMID 32530119)
- the compound affects the reaction [Quercetin affects regulation of mitochondrial membrane potential], in MCF-7 Cells, Mitochondria (PMID 32530119)
- the compound analog results in decreased regulation of mitochondrial membrane potential, in Mammary Glands, Human, Epithelial Cells, Cell Line (PMID 14990993)
- the compound results in decreased regulation of mitochondrial membrane potential, in Mammary Glands, Human, Epithelial Cells, Cell Line (PMID 14990993)
- the compound results in decreased regulation of mitochondrial membrane potential, in Mammary Glands, Human, Cell Line, Tumor (PMID 20225760)
- the compound affects regulation of voltage-gated chloride channel activity, in HEK293 Cells (PMID 33512997)
- [the compound affects regulation of voltage-gated chloride channel activity] which results in decreased export of Chlorides, in HEK293 Cells (PMID 33512997)
- [the compound affects regulation of voltage-gated chloride channel activity] which results in decreased voltage-gated channel activity, in HEK293 Cells (PMID 33512997)
- the compound inhibits the reaction [[azaspiracid affects regulation of voltage-gated chloride channel activity] which results in increased export of Chlorides], in HEK293 Cells (PMID 33512997)
- the compound inhibits the reaction [[azaspiracid affects regulation of voltage-gated chloride channel activity] which results in increased voltage-gated channel activity], in HEK293 Cells (PMID 33512997)
- [3-deazaneplanocin results in increased response to antineoplastic agent] which results in increased susceptibility to the compound, in MCF-7 Cells (PMID 32001260)
- [Ivermectin results in increased response to antineoplastic agent] which results in increased susceptibility to the compound, in Mammary Glands, Human, Cell Line, Tumor (PMID 26078298)
- [selamectin results in increased response to antineoplastic agent] which results in increased susceptibility to the compound, in Mammary Glands, Human, Cell Line, Tumor (PMID 26078298)
- the compound results in increased response to oxidative stress, in Jurkat Cells (PMID 9888466)
- the compound results in increased response to oxidative stress, in Ovary, Cell Line, Tumor (PMID 9888466)
- the compound inhibits the reaction [Tetradecanoylphorbol Acetate results in increased superoxide anion generation], in HL-60 Cells (PMID 12628514)
- Cholecalciferol inhibits the reaction [the compound promotes the reaction [[Oleic Acid affects triglyceride metabolic process] which results in increased abundance of Triglycerides]], in Hep G2 Cells (PMID 38191086)
- SREBF1 protein affects the reaction [the compound promotes the reaction [[Oleic Acid affects triglyceride metabolic process] which results in increased abundance of Triglycerides]], in Hep G2 Cells (PMID 38191086)
- the compound promotes the reaction [[Oleic Acid affects triglyceride metabolic process] which results in increased abundance of Triglycerides], in Hep G2 Cells (PMID 38191086)
- the compound promotes the reaction [[T0901317 affects triglyceride metabolic process] which results in increased abundance of Triglycerides], in Hep G2 Cells (PMID 38191086)
- VDR protein affects the reaction [Cholecalciferol inhibits the reaction [the compound promotes the reaction [[Oleic Acid affects triglyceride metabolic process] which results in increased abundance of Triglycerides]]], in Hep G2 Cells (PMID 38191086)
- the compound affects the reaction [Quercetin affects wound healing, spreading of cells], in MCF-7 Cells (PMID 32530119)
- the compound results in decreased wound healing, spreading of cells, in MCF-7 Cells (PMID 30153467, 32530119)
- [Aroclors results in increased xenobiotic metabolic process] promotes the reaction [the compound inhibits the reaction [Estradiol binds to and results in decreased activity of ESR1 protein]], in Bone and Bones, Cell Line, Tumor (PMID 29162470)

Compound: Tamoxifen (MeSH D013629)
